N1-Hydroxy-N1-succinylputrescine
KEGG compound C22914

## Properties
  Formula: C8H16N2O4
  Exact mass: 204.1110
  Mol weight: 204.22

## Reactions
  ATP + 2 N1-Hydroxy-N1-succinylputrescine <=> AMP + Diphosphate + Pre-putrebactin (R13315, EC 6.3.2.63)
  2 ATP + 2 N1-Hydroxy-N1-succinylputrescine <=> 2 AMP + 2 Diphosphate + Putrebactin (R13317, EC 6.3.2.63)

## Pathways
  Biosynthesis of various siderophores (map00975)
  Metabolic pathways (map01100)
  Biosynthesis of secondary metabolites (map01110)

## Cross-references
  PubChem: 497620265
